Regulon: NrtR regulon
Organism: Cyanothece sp. ATCC 51142
Source: RegPrecise 3
Regulator type: Transcription factor
Regulation mode: repressor
Size: 5 genes in 2 operons
Method: comparative genomics reconstruction; positions are relative to the first gene's start codon
Biological process: NAD biosynthesis
Effector: Adenosine diphosphate ribose
Regulator family: NrtR
Regulator locus tag: cce_2757
Regulog: NrtR - Cyanobacteria

Regulated operons:
- nadA. Site: TTTTGGTAAGATCAACTATAA at -24 (score 5.8). Genes: nadA (cce_3716): Quinolinate synthetase (EC 4.1.99.-).
- pncB-nadD-nrtR-nadE. Site: TTTTGGTAAAAGTTACTATAA at -49 (score 5.9). Genes: pncB (cce_2759): Nicotinate phosphoribosyltransferase (EC 2.4.2.11); nadD (cce_2758): Nicotinate-nucleotide adenylyltransferase (EC 2.7.7.18); nrtR (cce_2757): Nudix-related transcriptional regulator NrtR; nadE (cce_2756): NAD synthetase (EC 6.3.1.5).
